chromium protoporphyrin IX
Rattus norvegicus, Comparative Toxicogenomics Database, MeSH C036937

Chromium protoporphyrin IX results in decreased activity of protein:
- Hmox1, Hmox2 (PMID 21448202)

Interactions in context:
- chromium protoporphyrin IX promotes the reaction [Gossypol results in increased activity of ALAS1 protein] (PMID 15027808)
- chromium protoporphyrin IX inhibits the reaction [Gossypol results in increased activity of HMOX1 protein] (PMID 15027808)
